Left side:
- 4-(hydroxy(methyl)phosphoryl)-2-oxobutanoate [4-(hydroxy(methyl)phosphoryl)-2-oxobutanoate(2−)]: CHEBI:229517; formula C5H7O5P, charge -2; SMILES CP(=O)([O-])CCC(=O)C(=O)[O-]
- L-glutamate [L-glutamate(1−)]: CHEBI:29985; formula C5H8NO4, charge -1; SMILES [NH3+][C@@H](CCC(=O)[O-])C(=O)[O-]
Right side:
- L-phosphinothricin [glufosinate-P zwitterion(1−)]: CHEBI:142859; formula C5H11NO4P, charge -1; SMILES CP(=O)([O-])CC[C@H]([NH3+])C(=O)[O-]
- 2-oxoglutarate [2-oxoglutarate(2−)]: CHEBI:16810; formula C5H4O5, charge -2; SMILES O=C([O-])CCC(=O)C(=O)[O-]
Reaction SMILES (left to right): CP(=O)([O-])CCC(=O)C(=O)[O-].[NH3+][C@@H](CCC(=O)[O-])C(=O)[O-]>>CP(=O)([O-])CC[C@H]([NH3+])C(=O)[O-].O=C([O-])CCC(=O)C(=O)[O-]
Status: approved, chemically balanced.

Literature: PMID:32815302, PMID:38289384

These participants make up RHEA:78703: 4-(hydroxy(methyl)phosphoryl)-2-oxobutanoate + L-glutamate = L-phosphinothricin + 2-oxoglutarate
